# LuxR family transcriptional regulator, quorum-sensing system regulator SinR
KEGG ortholog K19733
Symbol: sinR, avsR

Pathways
* Quorum sensing (map02024)

Functional classification
* KEGG Orthology (KO) > Brite Hierarchies > Protein families: genetic information processing > Transcription factors
* Transcription factors > Prokaryotic type > Helix-turn-helix > LuxR family

Cross-references
* COG: COG2771

References
* Marketon MM et al. Characterization of the Sinorhizobium meliloti sinR/sinI locus and the production of novel N-acyl homoserine lactones. J Bacteriol 184:5686-95 (2002) doi:10.1128/JB.184.20.5686-5695.2002
* Wang YH et al. The quorum-sensing system AvsR-AvsI regulates both long-chain and short-chain acyl-homoserine lactones in Agrobacterium vitis E26. Antonie Van Leeuwenhoek 93:267-73 (2008) doi:10.1007/s10482-007-9201-3
